# IRF8 (interferon regulatory factor 8)

Organism: Homo sapiens
Source: OmniPath curated transcription factor targets

Targets, with the resources that list them (12):
- CFLAR (CASP8 and FADD like apoptosis regulator): CollecTRI, DoRothEA, JASPAR, TRRUST; PMID 19155307
- IL12A (interleukin 12A): CollecTRI, CytReg, DoRothEA, ExTRI, GEREDB, KEGG, TRRUST; PMID 15489234, 16622221, 19164128, 20709027
- CD68 (CD68 molecule): CollecTRI, DoRothEA, DoRothEA-A, ExTRI, GEREDB, HOCOMOCO, PAZAR, SIGNOR, TRRUST; PMID 12676954
- NF1 (neurofibromin 1): CollecTRI, DoRothEA, ExTRI, HOCOMOCO, NTNU.Curated, TRRUST; PMID 15371411, 17200120
- IL10 (interleukin 10): ARACNe-GTEx, CollecTRI, CytReg, DoRothEA, TRRUST; PMID 20709027
- NCF2 (neutrophil cytosolic factor 2): ARACNe-GTEx, CollecTRI, DoRothEA, ExTRI, SIGNOR, TRRUST; PMID 10570299, 11483597
- IL1B (interleukin 1 beta): CollecTRI, CytReg, DoRothEA, ExTRI, GEREDB, TRRUST; PMID 10453013, 11359842, 17386941, 18566416
- TLR3 (toll like receptor 3): CollecTRI, DoRothEA, ExTRI, JASPAR, NTNU.Curated, TRRUST; PMID 21220691
- CYBB (cytochrome b-245 beta chain): ARACNe-GTEx, CollecTRI, DoRothEA, DoRothEA-A, HOCOMOCO, HTRI, HTRIdb, SIGNOR, TRRUST; PMID 11483597, 9593745
- IGF1 (insulin like growth factor 1): CollecTRI, DoRothEA, HTRI, HTRIdb; PMID 19103645
- TLR4 (toll like receptor 4): ARACNe-GTEx, CollecTRI, DoRothEA, HOCOMOCO, TRRUST; PMID 10734131
- GAS2 (growth arrest specific 2): CollecTRI, DoRothEA, ExTRI, TRRUST; PMID 20679491
